GYPC
Organism: Homo sapiens
Identifier: P04921
Protein name: Glycophorin-C

Regulation collected from pathway and interaction resources:
MPP1 (55 kDa erythrocyte membrane protein) acts on GYPC [DOMINO, ELM, HINT, HPRD, IntAct, LMPID, Lit-BM-17, PDZBase, SPIKE; PMID 9305870, 17572384]
AR (Androgen receptor) regulates transcription of GYPC [HTRIdb; PMID 20610535]
FOXP3 (Forkhead box protein P3) regulates transcription of GYPC [HTRIdb; PMID 20554955]

Intercellular roles and location: cell surface, intracellular, plasma membrane, plasma membrane transmembrane, transmembrane, transmembrane predicted